leucoanthocyanidin reductase
EC 1.17.1.3
Class: Oxidoreductases > Acting on CH or CH2 groups > With NAD+ or NADP+ as acceptor
Systematic name: (2R,3S)-catechin:NADP+ 4-oxidoreductase
Also called: leucocyanidin reductase

Reaction:
* (2R,3S)-catechin + NADP+ + H2O = 2,3-trans-3,4-cis-leucocyanidin + NADPH + H+

Reactions in KEGG:
* Leucodelphinidin + NADPH + H+ <=> (+)-Gallocatechin + NADP+ + H2O (R06533)
* cis-3,4-Leucopelargonidin + NADPH + H+ <=> Afzelechin + NADP+ + H2O (R06615)
* Leucocyanidin + NADPH + H+ <=> (+)-Catechin + NADP+ + H2O (R06532)

Substrates:
* (2R,3S)-catechin; NADP+; H2O

Products:
* 2,3-trans-3,4-cis-leucocyanidin; NADPH; H+

Pathways:
* Flavonoid biosynthesis (map00941)
* Biosynthesis of secondary metabolites (map01110)

Comment:
* The enzyme catalyses the synthesis of catechin, catechin-4beta-ol (leucocyanidin) and the related flavan-3-ols afzelechin and gallocatechin, which are initiating monomers in the synthesis of plant polymeric proanthocyanidins or condensed tannins. While 2,3-trans-3,4-cis-leucocyanidin is the preferred flavan-3,4-diol substrate, 2,3-trans-3,4-cis-leucodelphinidin and 2,3-trans-3,4-cis-leucopelargonidin can also act as substrates, but more slowly. NADH can replace NADPH but is oxidized more slowly.

Orthologs:
* leucoanthocyanidin reductase (LAR, K13081)

History:
* EC 1.17.1.3 created 2003

References:
* Tanner GJ and Kristiansen KN. Synthesis of 3,4-cis-[3H]leucocyanidin and enzymatic reduction to catechin. Anal Biochem 209:274-7 (1993) PMID:8470799
* Tanner GJ et al. Proanthocyanidin biosynthesis in plants. Purification of legume leucoanthocyanidin reductase and molecular cloning of its cDNA. J Biol Chem 278:31647-56 (2003) PMID:12788945
